OTUD7B (Homo sapiens): relations recorded in Comparative Toxicogenomics Database
Gene-to-gene relations here were derived automatically, often by joining two papers through a shared chemical. They need not mean that one gene acts on the other.

OTUD7B has its expression controlled by NOG [PMID 27188386].
OTUD7B has its state changed by AQP7 [PMID 11972053, 32406909]; AQP9 [PMID 11972053, 19341753, 32406909]; AS3MT [PMID 28537708, 32406909]; CTSL [PMID 23968587, 32406909]; GSTO1 [PMID 16930657, 32406909]; PNP [PMID 12928150, 19248796, 32406909]; SLCO1B1 [PMID 16479312, 32406909].
OTUD7B is affected by 17beta-estradiol [PMID 23019147]; 17beta-hydroxy-5alpha-androstan-3-one [PMID 29581250]; N(alpha)-methyl-L-tryptophan [PMID 31054353]; aflatoxin B1 [PMID 30157460]; arsenite(3-) [PMID 32406909]; atrazine [PMID 22378314]; benzo[a]pyrene [PMID 27901495]; benzo[e]pyrene [PMID 30157460]; bisphenol A [PMID 31601247]; butanal [PMID 26079696]; cadmium atom [PMID 35301059]; caffeine [PMID 35688186]; calcitriol [PMID 21592394]; curcumin [PMID 18421014]; diethylstilbestrol [PMID 36621641]; dorsomorphin [PMID 27188386]; doxorubicin [PMID 29803840]; entinostat [PMID 26272509, 27188386]; fulvestrant [PMID 31601247]; methapyrilene [PMID 30157460]; naphthoquinone [PMID 23811387]; nickel atom [PMID 25583101]; phenylmercury acetate [PMID 26272509, 27188386]; pyrimidifen [PMID 33512557]; rotenone [PMID 33512557].
OTUD7B is affected by testosterone [PMID 21592394]; urethane [PMID 28818685].
OTUD7B is in a complex with G3BP1.